chromosome transmission fidelity protein 8
KEGG ortholog K11270
Symbol: CTF8

Functional classification
* KEGG Orthology (KO) > Brite Hierarchies > Protein families: genetic information processing > Chromosome and associated proteins
* Chromosome and associated proteins > Eukaryotic type > Sister chromatid cohesion proteins > CTF18-RFC complex

Genes in model organisms
* Homo sapiens (human): CHTF8
* Mus musculus (house mouse): Chtf8
* Drosophila melanogaster (fruit fly): CG34001
* Caenorhabditis elegans (nematode): ctf-8
* Saccharomyces cerevisiae (budding yeast): CTF8
* Arabidopsis thaliana (thale cress): AT5G52220
* Rattus norvegicus (rat): Chtf8
* Danio rerio (zebrafish): chtf8
* Schizosaccharomyces pombe (fission yeast): ctf8
* Oryza sativa japonica (Japanese rice): 107278101

References
* Shiomi Y et al. A second proliferating cell nuclear antigen loader complex, Ctf18-replication factor C, stimulates DNA polymerase eta activity. J Biol Chem 282:20906-14 (2007) doi:10.1074/jbc.M610102200
* Bylund GO and Burgers PM. Replication protein A-directed unloading of PCNA by the Ctf18 cohesion establishment complex. Mol Cell Biol 25:5445-55 (2005) doi:10.1128/MCB.25.13.5445-5455.2005
